# GJC2
Organism: Homo sapiens
Protein name: Gap junction gamma-2 protein

Ligands in cell-cell communication lists:
1. Calcium: listed by MEBOCOST; metabolite channel
2. GJC2 (Gap junction gamma-2 protein): listed by NeuronChatDB; Gap junction protein
3. Octanol: listed by MetaLinksDB; metabolite inhibition